Polypeptide chain elongation in Tropheryma whipplei (strain Twist) (Whipple's bacillus)

Class: Protein biosynthesis

Member: Elongation factor P, gene efp (TWT_368), UniProt Q83MW6
  Location: Cytoplasm
  Function: Involved in peptide bond synthesis. Stimulates efficient translation and peptide-bond synthesis on native or reconstituted 70S ribosomes in vitro. Probably functions indirectly by altering the affinity of the ribosome for aminoacyl-tRNA, thus increasing their reactivity as acceptors for peptidyl transferase.
  Evidence for the pathway: by sequence model
